Nonaketamide monocyclic intermediate <=> Nonaketamide tricyclic intermediate
KEGG reaction R09188

[Equation]
Nonaketamide monocyclic intermediate <=> Nonaketamide tricyclic intermediate

[Compounds]
Nonaketamide monocyclic intermediate (C18293, C19H18NO8SR)
Nonaketamide tricyclic intermediate (C18294, C19H14NO6SR)

[Substrate-product pairs]
Nonaketamide monocyclic intermediate / Nonaketamide tricyclic intermediate (RC02459)

[Pathways]
Tetracycline biosynthesis (map00253)
Biosynthesis of type II polyketide products (map01057)
Metabolic pathways (map01100)
Biosynthesis of secondary metabolites (map01110)

[Modules]
Type II polyketide backbone biosynthesis, acyl-CoA + malonyl-CoA => polyketide (M00778)

[Orthologs]
cyclase (oxyN, snoaM, K14250)

[Comment]
cyclase, OxyN
